Pathway figure: Part of the signaling pathway or important molecules in which ELA mainly plays a role
Paper: ELABELA: a polypeptide with therapeutic potential in cardiovascular diseases. Ping Yan, et al. Front Cardiovasc Med. 2025;12(NA). PMC12434410, F3
Text mining of the figure suggests these Homo sapiens genes: SIRT3, TFEB, ACE2, STAT3, KLF15, GPX4, FGF21, MMP9, MMP2, TBX5, NOTCH3, BAX, GATA4, SOX17

Caption: The part of the signaling pathway or important molecules in which ELA mainly plays a role. During the embryonic period, it mainly promotes cardiac development (GATA5, SOX17, Cmlc2), self-renewal (PI3K/AKT) and differentiation (TBX5, GATA4) of embryonic stem cells, regulation of calcium ion levels (cAMP), and mesendoderm development (TGF-β, Cxcr4a). In adulthood, ELA mainly reduces oxidative stress (PI3K/AKT, Nrf2, autophagy, ROS, KLF15/GPX4, TRAF1/NF-κB, IL-6/STAT3/GPX4, Sirt3, NADPH oxidase, cuproptosis), anti-inflammatory effect (FGF21/ACE2, TRAF1/NF-κB, MMP2/9, Sirt3, NADPH oxidase, cuproptosis), apoptosis (PI3K/AKT, ERK1/2, FGF21/ACE2, Bax/Bcl2, Sirt3), organ fibrosis (PI3K/AKT, ACE2/GDF15, Sirt3), vascular remodeling (IL-6/STAT3/GPX4, eNOS, NADPH oxidase) and promotes autophagy (TFEB), angiogenesis (PI3K/AKT, YAP/TAZ/TEAD, ERK, IL-6/STAT3/GPX4), the recovery of cardiovascular functionand, and so on. X: an unknown receptor for ELA; the PI3K/AKT pathway in the embryonic period and the NADPH pathway in adulthood function through unknown receptors, while other signaling pathways function through APJ. TBX5, T-box transcription factor 5; GATA4, GATA binding protein 4; GATA5, GATA binding protein 5; Sox17, sex-determining region Y-box 17; Cmlc2, cardiac myosin light chain 2; Cxcr4a, chemokine (C-X-C motif) receptor 4a; Nrf2, nuclear factor erythroid 2-related factor 2; TFEB, transcription factor EB; ACE2, angiotensin-converting enzyme 2; YAP/TAZ/TEAD, yes-associated protein/tTranscriptional coactivator with PDZ-binding motif/transcriptional enhanced associate domain; STAT3, signal transducer and activator of transcription 3; GPX4, glutathione peroxidase 4; KLF15, Krüppel-like factor 15; eNOS, endothelial nitric oxide synthase; TRAF1, tumor necrosis factor receptor-related factor 1; Jagged1, jagged canonical notch ligand 1; Notch3, notch receptor 3; FGF21, fibroblast growth factor 21
